Organism: Homo sapiens

Complexes listed under this subunit:
- [this subunit] x2 [PDB; PDB:1lt8, PDB:8d45, PDB:1lt7, PDB:4m3p]

Subunit: BHMT